Candidate Homo sapiens genes, from OCR of the figure and alias matching: NOTCH1, NOTCH4, NOTCH2, HES5, HES1, NOTCH3

Caption: The Notch signaling pathway. Notch signaling is mediated by two cells; one providing the transmembrane ligands Delta and Jagged, the other the single transmembrane receptor, Notch, that transmits the signals. Upon ligand binding, the intracellular domain (ICD) is clipped by the γ-secretase at the membrane, is translocated to the nucleus where it enters in a complex with other proteins, and induces transcription of specific targets including the basic-helix-loop-helix transcription factors, Hes1 and Hes5.
Paper: Cerebellum: Development and Medulloblastoma. Martine F. Roussel, et al. Curr Top Dev Biol. ;94:235-282. PMC3213765, Figure 8.18
Pathway figure: The Notch signaling pathway
